Kinetic measurements of one enzymatic reaction
Cucumis sativus: peroxidase (EC 1.11.1.7), P19135. Source: Tyrosinase inhibitory activity of cucumber compounds: enzymes responsible for browning in cucumber (PMID 14664542).
  - forward direction; tissue fruit; pH 5, 25 °C; Km(H2O2) 0.0001518 M, concentration(4-Methoxy-alpha-naphthol) 0.001 M, concentration(unknown compound) 0.016 mg/ml, Vmax 2.032e-07 M s^-1
  - forward direction; tissue fruit; pH 5, 25 °C; concentration(H2O2) 0.0015 M, Km(4-Methoxy-alpha-naphthol) 0.0002384 M, concentration(unknown compound) 0.016 mg/ml, Vmax 2.637e-07 M s^-1

Reaction: H2O2 + 4-Methoxy-alpha-naphthol <-> 2 H2O + Oxidized donor (SABIO-RK)
MetaNetX Reaction: MNXR133103